Pathway figure: Interactions of vascular endothelial growth factor receptors (VEGFR) with co-receptors and structural features of Neuropilin
Paper: Vascular endothelial growth factor signaling in health and disease: from molecular mechanisms to therapeutic perspectives. Chunsik Lee, et al. Signal Transduct Target Ther. 2025;10(NA). PMC12086256, F5
Possible Homo sapiens genes, matched automatically to the figure's text: NRP2, FGFR1, SEA, FGF2, CD44, EPHA4, EGFR

Caption: Interactions of vascular endothelial growth factor receptors (VEGFR) with co-receptors and structural features of Neuropilin. a Interaction of VEGFR1 with co-receptors NRP1 and NRP2, α5β1 integrin, and FGFR1. The VEGFR1-NRP2 interaction facilitates VEGF-A121 binding, whereas VEGFR1 engagement with α5β1 promotes EC adhesion to the extracellular matrix. Additionally, the interaction of VEGFR1 with FGFR1 blocks FGF2-induced angiogenesis, highlighting the role of the VEGFR1 complex in modulating angiogenic signaling pathways and EC behavior. b Association of VEGFR2 with various co-receptors and adhesion molecules, including NRPs (NRP1 and NRP2), PDGFRβ, EGFR, CD44, EphA4, VE-Cadherin, and c-Met. These interactions contribute to the specificity and complexity of VEGF signaling, enabling crosstalk between VEGF receptors and other signaling pathways. Such an association with co-receptors and adhesion molecules enhances cellular responses, including EC migration, adhesion, and survival, supporting key physiological processes such as angiogenesis, vascular maturation, and cellular adhesion dynamics within the VEGF pathway. c Interaction between VEGFR3 and the co-receptor NRP2, which plays a critical role in promoting lymphangiogenesis and supporting EC survival. d NRP is shown with additional structural motifs, including the CUB, FV/VIII, MAM, and SEA domains. These domains contribute to receptor interactions and enhance signaling specificity within the VEGF pathway, potentially influencing binding affinities and receptor-ligand selectivity. NRP neuropilin, FGFR fibroblast growth factor receptor, PDGFR platelet-derived growth factor receptor, EGFR epidermal growth factor receptor. Created in BioRendender.com
